S-benzyl-L-cysteine (cpd33173) in ModelSEED biochemistry

formula C10H13NO2S, charge 0, mass 211.278; SMILES [NH3+][C@@H](CSCc1ccccc1)C(=O)[O-]; InChIKey GHBAYRBVXCRIHT-VIFPVBQESA-N

Synonyms: S-benzyl-L-Cys

MetaCyc CPD-21126; ChEBI 145803

Formed in:
- H2O + S-benzyl-L-cysteinylglycine <=> Glycine + S-benzyl-L-cysteine (rxn46551)
Consumed in:
- H2O + S-benzyl-L-cysteine <=> NH3 + Pyruvate + (mercaptomethyl)benzene (rxn43643)
- S-benzyl-L-cysteine <=> Dehydroalanine + (mercaptomethyl)benzene (rxn45401)